MNXR97244: Stearoyl-CoA desaturase (n-C18:0CoA -> n-C18:1CoA)

Reaction: NADH (MNXM10) + octadecanoyl-CoA (MNXM1104352) + 5 H(+) (MNXM1) + O2 (MNXM735438) = Vaccenyl coenzyme A (MNXM4868) + NAD(+) (MNXM8) + 2 H2O (WATER)
Mass and charge balanced.
Compounds:
- NADH (MNXM10; chebi:57945), C21H27N7O14P2, charge -2, SMILES NC(=O)C1=CN([C@@H]2O[C@H](COP(=O)([O-])OP(=O)([O-])OC[C@H]3O[C@@H](N4C=NC5=C4N=CN=C5N)[C@H](O)[C@@H]3O)[C@@H](O)[C@H]2O)C=CC1
- octadecanoyl-CoA (MNXM1104352; chebi:57394), C39H66N7O17P3S, charge -4, SMILES CCCCCCCCCCCCCCCCCC(=O)SCCNC(=O)CCNC(=O)[C@H](O)C(C)(C)COP(=O)([O-])OP(=O)([O-])OC[C@H]1O[C@@H](N2C=NC3=C2N=CN=C3N)[C@H](O)[C@@H]1OP(=O)([O-])[O-]
- H(+) (MNXM1; mnx:PROTON), H, charge 1, SMILES [H+]
- O2 (MNXM735438; chebi:15379), O2, charge 0, SMILES O=O
- Vaccenyl coenzyme A (MNXM4868; biggM:vacccoa), C39H68N7O17P3S, charge 0, SMILES CCCCCC/C=C\CCCCCCCCCC(=O)SCCN=C(O)CCN=C(O)C(O)C(C)(C)COP(=O)(O)OP(=O)(O)OC[C@H]1O[C@@H](N2C=NC3=C(N)N=CN=C32)[C@H](O)[C@@H]1OP(=O)(O)O
- NAD(+) (MNXM8; chebi:57540), C21H26N7O14P2, charge -1, SMILES NC(=O)C1=CC=C[N+]([C@@H]2O[C@H](COP(=O)([O-])OP(=O)([O-])OC[C@H]3O[C@@H](N4C=NC5=C4N=CN=C5N)[C@H](O)[C@@H]3O)[C@@H](O)[C@H]2O)=C1
- H2O (WATER; mnx:WATER), H2O, charge 0, SMILES [H]O[H]

The same reaction in each source database:
- BiGG DESAT18_4 (Stearoyl-CoA desaturase (n-C18:0CoA -> n-C18:1CoA)): 2 H2O H2O + Nicotinamide adenine dinucleotide + Vaccenyl coenzyme A = H+ + Nicotinamide adenine dinucleotide - reduced + O2 O2 + Stearoyl-CoA (n-C18:0CoA)
